Organism: Bacillus subtilis 168
Source: DBTBS 4.1

Genes
Genes Synonyms Direction Genome position Function COG ID
ykvU
+ 1449250..1450587 COG2244R
ykvV spoIVH, stoA + 1449946..1450443

 

Operon evidence: Northern blotting (2.0 kb transcript)
Reference: Imamura D, et al. (2004)

Promoters

Binding factor Regulation Location Absolute position Binding seq.(cis-element) Experimental evidence
SigE Promoter -39:+8 1449186..1449232 AATAAAATAATTTTTGAACTTGTCTCATATGATGTTGGTAGTACAAG Eichenberger P, et al. (2003): AR, 5'-RACE-PCR
SpoIIID Negative ND ND ND Eichenberger P, et al. (2004): GS AR
SigG Promoter -33:+9 1450580..1450621 AAGGATGATAAAGGAACAGCAGGGGCAAGCTAATTGAAAAGC Imamura D, et al. (2004): NB PE RG, immunoblot analysis

Terminator

Terminator sequence Absolute position Position from stop codon Free energy [kcal/mol] Downstream of
GAATAGCTGAGAGCATAGACTCTCAGCTTTTTTCATATAGAG
     >>>>>>>>      <<<<<<<<
1451135..1451156
692..713
-14.3
ykvV

Regulated operon: ykvUV
